Pathway: UMP biosynthesis via salvage pathway
Organism: Citrifermentans bemidjiense (strain ATCC BAA-1014 / DSM 16622 / JCM 12645 / Bem) (Geobacter bemidjiensis)

Class: Pyrimidine metabolism

Sub-pathway: UMP from uracil
Step 1 of 1: Uracil phosphoribosyltransferase, gene upp (Gbem_0463), UniProt B5EBM3, EC 2.4.2.9
  UMP + diphosphate = 5-phospho-alpha-D-ribose 1-diphosphate + uracil [RHEA:13017]
  Cofactors: Mg(2+)
  Regulation: Allosterically activated by GTP.
  Evidence for the pathway: by sequence model
